diafenthiuron
Homo sapiens, Comparative Toxicogenomics Database, MeSH C087661

Diafenthiuron results in decreased cleavage of protein:
- OPA1 (PMID 35505273)

Effects on cell and tissue processes:
- diafenthiuron results in increased positive regulation of mitochondrial membrane potential, in Hep G2 Cells (PMID 35505273)
